Arginine, arginase, and asthma
Arginase: marker, effector, or candidate gene for asthma?. Donata Vercelli. J Clin Invest. 2003 Jun 15;111(12):1815-1817. PMC161429, F1

Arginine, arginase, and asthma. Arginase I and arginase II control the transformation of arginine into ornithine, which in turn gives rise to proline and polyamines. These products have multiple effects on connective tissue, smooth muscle, and mucus synthesis. Arginine also serves as a substrate for NO synthase (NOS), which generates NO, a critical regulator of airway physiology. The NOS and arginase pathways interfere with each other through substrate competition. Th2 cytokines induce arginase expression. During allergic inflammation, increased IL-4 and/or IL-13 expression results in increased expression of arginase and amplification of the arginase-dependent pathway, with concomitant suppression of NO generation. This leads to airway hyperresponsiveness and increased generation of mucus and collagen, all of which may contribute to the pathogenesis of asthma. The red arrows mark the upregulatory or downregulatory events that occur in arginine metabolism following increased expression of Th2 cytokines.
